Relations of Homo sapiens MIR1469 in Comparative Toxicogenomics Database, through Pathway Commons

MIR1469 is affected by benzo[a]pyrene [PMID 22048643]; morphine [PMID 20564181]; progesterone [PMID 30328349]; sodium arsenite [PMID 27054085].